MNXR154416: reaction in the MetaNetX namespace

Reaction: Adenosyl-cobinamide phosphate + ADP + phosphate = Adenosyl-cobyrate + (R)-1-aminopropan-2-yl phosphate + ATP
Not balanced or not checked.
Compounds:
- Adenosyl-cobinamide phosphate (MNXM1092503; biggM:acap)
- ADP (MNXM40333; chebi:456216), C10H12N5O10P2, charge -3, SMILES NC1=NC=NC2=C1N=CN2[C@@H]1O[C@H](COP(=O)([O-])OP(=O)([O-])[O-])[C@@H](O)[C@H]1O
- phosphate (MNXM9; chebi:43474), HO4P, charge -2, SMILES [H]OP(=O)([O-])[O-]
- Adenosyl-cobyrate (MNXM1092505; biggM:acb)
- (R)-1-aminopropan-2-yl phosphate (MNXM1697; chebi:58563), C3H9NO4P, charge -1, SMILES C[C@H](C[NH3+])OP(=O)([O-])[O-]
- ATP (MNXM3; chebi:30616), C10H12N5O13P3, charge -4, SMILES NC1=NC=NC2=C1N=CN2[C@@H]1O[C@H](COP(=O)([O-])OP(=O)([O-])OP(=O)([O-])[O-])[C@@H](O)[C@H]1O

The same reaction in each source database:
- BiGG ADCPS1E: ADP C10H12N5O10P2 + Phosphate + Adenosyl-cobinamide phosphate = ATP C10H12N5O13P3 + D-1-Aminopropan-2-ol O-phosphate + Adenosyl-cobyrate
